Pathway: CTP biosynthesis via salvage pathway
Organism: Listeria welshimeri serovar 6b (strain ATCC 35897 / DSM 20650 / CCUG 15529 / CIP 8149 / NCTC 11857 / SLCC 5334 / V8)

Class: Pyrimidine metabolism

Sub-pathway: CTP from cytidine
Step 1 of 3: Uridine kinase, gene udk (lwe1510), UniProt A0AIU6, EC 2.7.1.48
  uridine + ATP = UMP + ADP + H(+) [RHEA:16825]
  cytidine + ATP = CMP + ADP + H(+) [RHEA:24674]
  Location: Cytoplasm
  Evidence for the pathway: by sequence model
